Organism: Homo sapiens
Category: Metabolite Pathway / Metabolic

## Description
DNA is composed of two long and complementary strands, with a backbone on the outside and nucleotides in the middle. During replication the two strands of DNA separate; the resulting structure is called the replication fork. The replication fork forms because enzymes called helicases surround the DNA strands and break the hydrogen bonds which hold them together. The result is that two long branches, almost like fork prongs, each of which is a DNA strand. Replication of DNA has two main different processes. Because DNA is replicated in the 5' to 3' direction, and because both DNA strands in the replication fork are negative mirror images of each other, and because the replication fork is created on only one direction down the length of the DNA, two types of replication strands are formed: the leading and the lagging strand. These strands are so named by the way in which DNA polymerase reads the original DNA strand and attaches the complementary nucleotides as it makes its way along the chain. Because the direction of the movement of the replication fork, and the direction of the addition of nucleotides in the leading strand is the same, the process is continuous.That is, a polymerase is able to read the DNA and add the matching nucleotide bases to it continuously. In prokaryotes DNA polymerase III is responsible for creating the leading strand. The lagging strand is oriented in the opposite direction to the leading strand. Thus, replication of the lagging strand occurs in the opposing direction to that of the leading strand and the replication fork. As a result, replication of the lagging strand is a slower and more complicated process than that of the leading strand. Thus it is seen to lag behind the leading strand (hence the name).

## References
PMID 18166979, PMID 18995831, PMID 21325134, PMID 23352259

Pathway: DNA Replication Fork (SMP0000477, PW000456)